Pathway figure: Schematic depiction of the anti-apoptotic role of the Arg/N-end rule pathway via targeted degradation of several pro-apoptotic protein fragments during induction of apoptosis in the context of apoptotic cell death signaling
Paper: Regulating Apoptosis by Degradation: The N-End Rule-Mediated Regulation of Apoptotic Proteolytic Fragments in Mammalian Cells. Mohamed A. Eldeeb, et al. Int J Mol Sci. 2018 Nov;19(11):3414. PMC6274719, Figure 7
Automatic matches of the figure's words to Homo sapiens gene names (unchecked): CASP14, CASP1, CASP9, TYRP1, BCL2L11, BMX, CASP12, CASP5, CASP4, CASP7, CASP8, NEDD9, CASP6, CASP10, CASP3, CASP2

Caption: Schematic depiction of the anti-apoptotic role of the Arg/N-end rule pathway via targeted degradation of several pro-apoptotic protein fragments during induction of apoptosis in the context of apoptotic cell death signaling. In addition to other antiapoptotic pathways, the selective degradation of proapoptotic protein fragments via the Arg/N-end rule pathway curbs transient or otherwise unscheduled apoptotic signaling from reaching the point of cellular demise. All the indicated pro-apoptotic fragments have been described in detail in references 10 and 120.
